ARPP19 (Homo sapiens): relations recorded in PhosphoSitePlus

ARPP19 has its phosphorylation controlled by MAST3 [PMID 28167675]; MASTL [PMID 16674116, 17494752, 17924679, 18088087, 18212344, 18669648 and 43 more]; PRKACA [PMID 18212344, 21983960, 23186163, 23312004, 23749302, 23882029 and 6 more]; PRKG1 [PMID 18212344, 21983960, 23186163, 23312004, 23749302, 23882029 and 6 more].